Pathway figure: Tartary buckwheat FtF3′H1 as a metabolic branch switch to increase anthocyanin content in transgenic plant
Paper: Tartary buckwheat FtF3′H1 as a metabolic branch switch to increase anthocyanin content in transgenic plant. Chenglei Li, et al. Front Plant Sci. 2022;13:959698. PMC9452690, F1

Caption: Flavonoid biosynthesis pathway of TB. PAL: phenylalanine ammonialyase; C4H: cinnamate 4-hydroxylase; 4CL: 4-coumarate CoA ligase; CHS: chalcone synthase; CHI: chalcone isomerase; F3H: flavanone 3-hydroxylase; F3′H: flavonoid 3′-hydroxylase; DFR: dihydroflavonol 4-reductase; FLS: flavonol synthase; ANS: anthocyanidin synthase; GTs: glucosyl transferases; 3GT: flavonoid 3-O-glucosyltransferase; RT: 3-O-rhamnosyltransferase.
